Usp9x (MGI:MGI:894681)
Organism: Mus musculus
Type: Gene Ontology causal activity model

Annotated activities:
- Usp9x acts causally upstream of or within in utero embryonic development [genetic interaction: PMID 23861879]
- Usp9x acts causally upstream of or within cellular response to transforming growth factor beta stimulus [mutant phenotype: PMID 23861879]
- Usp9x acts causally upstream of or within regulation of T cell receptor signaling pathway [sequence orthology: PMID 26811477]
- Usp9x acts causally upstream of or within axon extension [mutant phenotype: PMID 23861879]
- Usp9x acts causally upstream of or within post-embryonic development [mutant phenotype: PMID 23861879]
- Usp9x acts causally upstream of or within cerebellar cortex structural organization [mutant phenotype: PMID 23861879]
- Usp9x acts causally upstream of or within neuron projection extension [genetic interaction: PMID 23861879]
- Usp9x acts causally upstream of or within hippocampus development [mutant phenotype: PMID 23861879]
- Usp9x has protein binding; input Htt [physical interaction: PMID 17500595]
Other statements:
- Usp9x (located in apical part of cell (part of eye)) [direct assay: PMID 10704870]
- Usp9x (located in cytoplasm) [direct assay: PMID 15509704]